Pathway figure: Crosstalk between Heart Failure and Cognitive Impairment via hsa-miR-933/RELB/CCL21 Pathway
Paper: Crosstalk between Heart Failure and Cognitive Impairment via hsa-miR-933/RELB/CCL21 Pathway. Wenxiao Feng, et al. Biomed Res Int. 2021;2021:2291899. PMC8478533, F3
Automatic matches of the figure's words to Homo sapiens gene names (unchecked): CLOCK, USF2, TRIM28, ZNF143, MAVS, AURKA, MGMT, VIM, CTSB, PURA, FTO, CRY2, TFE3, ALOX12, ATP2A2, CCL21, PER1, ELANE, PBK, BPI, ACACA, MYL9, HEY, GNAS, CDC42, FUS, UXT, TXNIP, SOD2, SYMPK, DBI, SSPN, BAD, SCD, CAD, EREG, CPD, SELL, TIMP2, ACTN4, NR2C2, STAR, TLR9, MTF1, AQP3, ETV3, HSPA13, CD14, SREBF1

Caption: Protein interaction networks mapped from DE-miRNA, DE-mRNA, and predicted miRNA target gene prediction sites. (a) miRNA-TF-mRNA-regulated protein interaction network. (b, c) The top 2 aggregator network modules predicted according to MCODE. It represents the core group of genes involved in the disease process. The rectangles represent general protein mRNAs, the inner quadrilateral represents TF, and the rhombus represents miRNAs.
